peptidoglycan cross-bridge biosynthesis IV (Weissella viridescens)

Organisms with evidence: Enterococcus faecalis, Weissella viridescens
Source: MetaCyc
The source copy stores no step order; order and directions below are inferred from shared metabolites.

Identifier: PWY-6463
Pathway class: Peptidoglycan Cross-Bridge Biosynthesis
Expected taxonomic range: Lactobacillales

Steps:
1. UDP-N-acetyl-α-D-muramoyl-L-alanyl-γ-D-glutamyl-L-lysyl-D-alanyl-D-alanine + an L-alanyl-[tRNAAla] => UDP-N-acetyl-α-D-muramoyl-L-alanyl-γ-D-glutamyl-N6-(L-alanyl)-L-lysyl-D-alanyl-D-alanine + a tRNAAla + H+ (EC 2.3.2.10; 2.3.2.10-RXN)
   enzyme: UDP-N-acetylmuramoylpentapeptide-lysine N6-alanyltransferase [Enterococcus faecalis], encoded by bppA1 (Q830W0)
   enzyme: UDP-N-acetylmuramoylpentapeptide-lysine N6-alanyltransferase [Weissella viridescens], encoded by femX (Q9EY50)
2. UDP-N-acetyl-α-D-muramoyl-L-alanyl-γ-D-glutamyl-N6-(L-alanyl)-L-lysyl-D-alanyl-D-alanine + an L-seryl-[tRNAser] => UDP-N-acetylmuramoyl-L-alanyl-D-glutamyl-N6-(L-alanyl-L-seryl)-L-lysyl-D-alanyl-D-alanine + a tRNAser + H+ (EC 2.3.2.-; RXN-11311)
   no enzyme is linked to this step in the database

Genes (2): bppA1, femX
